Organic Chemicals
Danio rerio, Comparative Toxicogenomics Database, MeSH D009930

Organic Chemicals results in increased expression of mRNA:
- ahsgb, cat, fkbp11, lsm3, mapk11, mapk12a, ppp1r3cb, tat, timp2a (PMID 20526952)

Organic Chemicals results in decreased expression of mRNA:
- aldh9a1b, cct4, dio2, tgfb1a, usp42 (PMID 20526952)
